saroglitazar
Homo sapiens, Comparative Toxicogenomics Database, MeSH C000588741

Interactions in context:
- saroglitazar inhibits the reaction [TGFB1 protein results in increased expression of ACTA2 mRNA] (PMID 32613381)
- saroglitazar inhibits the reaction [[osteum co-treated with Palmitic Acid co-treated with Glucose co-treated with INS protein co-treated with TNF protein co-treated with IL1B protein co-treated with TNF protein] results in increased secretion of CCL2 protein] (PMID 32613381)
- saroglitazar inhibits the reaction [[osteum co-treated with Palmitic Acid co-treated with Glucose co-treated with INS protein co-treated with TNF protein co-treated with IL1B protein co-treated with TNF protein] results in decreased expression of CD36 mRNA] (PMID 32613381)
- saroglitazar affects the reaction [[osteum co-treated with Palmitic Acid co-treated with Glucose co-treated with INS protein co-treated with TNF protein co-treated with IL1B protein co-treated with TNF protein] affects the expression of CPT1A mRNA] (PMID 32613381)
- saroglitazar inhibits the reaction [[osteum co-treated with Palmitic Acid co-treated with Glucose co-treated with INS protein co-treated with TNF protein co-treated with IL1B protein co-treated with TNF protein] results in increased secretion of CXCL5 protein] (PMID 32613381)
- saroglitazar affects the reaction [[osteum co-treated with Palmitic Acid co-treated with Glucose co-treated with INS protein co-treated with TNF protein co-treated with IL1B protein co-treated with TNF protein] affects the expression of ELOVL6 mRNA] (PMID 32613381)
- saroglitazar affects the reaction [[osteum co-treated with Palmitic Acid co-treated with Glucose co-treated with INS protein co-treated with TNF protein co-treated with IL1B protein co-treated with TNF protein] affects the expression of SCD mRNA] (PMID 32613381)

Effects on cell and tissue processes:
- saroglitazar inhibits the reaction [[[osteum co-treated with Palmitic Acid co-treated with Glucose co-treated with INS protein co-treated with TNF protein co-treated with IL1B protein co-treated with TNF protein] affects lipid metabolic process] which results in increased abundance of Lipids], in Hep G2 Cells, Intracellular Space (PMID 32613381)
- saroglitazar inhibits the reaction [[[osteum co-treated with Palmitic Acid co-treated with Glucose co-treated with INS protein co-treated with TNF protein co-treated with IL1B protein co-treated with TNF protein] affects lipid metabolic process] which results in increased abundance of Lipids], in Hepatocytes, Cells, Cultured, Intracellular Space (PMID 32613381)
- saroglitazar inhibits the reaction [[[osteum co-treated with Palmitic Acid co-treated with Glucose co-treated with INS protein co-treated with TNF protein co-treated with IL1B protein co-treated with TNF protein] affects lipid metabolic process] which results in increased abundance of Lipids], in Foreskin, Stem Cells, Hepatocytes, Cells, Cultured, Intracellular Space (PMID 32613381)
